NPY: pathway-derived functional interactions
Reactome functional interaction network. Organism: Homo sapiens.

- NPY is acted on by [expression control] JUN, NFIC, SP1.
- NPY is functionally linked, without direction, to [same complex, shared input] GNAI1, GNAI2, GNAI3, GNAT3, GNB1, GNG2, NPY1R, NPY2R, NPY4R, NPY5R.
- NPY is inhibited by (-) [inhibition] GPSM1, GPSM3.